Participants:
- beta-D-GlcNAc-(1->4)-Mur2Ac(oyl-L-Ala-gamma-D-O-P-Glu-L-Lys-D-Ala-D-Ala)-di-trans,octa-cis-undecaprenyl diphosphate [undecaprenyldiphosphonato-N-acetyl-(N-acetylglucosaminyl)muramoyl-L-alanyl-γ-D-O-phosphoglutamyl-L-lysyl-D-alanyl-D-alanine(4−)]: CHEBI:143132; formula C94H153N8O29P3, charge -4; SMILES CC(=O)N[C@H]1[C@H](O[C@H]2[C@H](O[C@H](C)C(=O)N[C@@H](C)C(=O)N[C@H](CCC(=O)N[C@@H](CCCC[NH3+])C(=O)N[C@H](C)C(=O)N[C@H](C)C(=O)[O-])C(=O)OP(=O)([O-])[O-])[C@@H](NC(C)=O)[C@@H](OP(=O)([O-])OP(=O)([O-])OC/C=C(/C)CC/C=C(/C)CC/C=C(/C)CC/C=C(/C)CC/C=C(/C)CC/C=C(/C)CC/C=C(/C)CC/C=C(/C)CC/C=C(\C)CC/C=C(\C)CCC=C(C)C)O[C@@H]2CO)O[C@H](CO)[C@@H](O)[C@@H]1O
- NH4(+) [ammonium]: CHEBI:28938; formula H4N, charge 1; SMILES [NH4+]
- beta-D-GlcNAc-(1->4)-Mur2Ac(oyl-L-Ala-D-isoglutaminyl-L-Lys-D-Ala-D-Ala)-di-trans,octa-cis-undecaprenyl diphosphate [undecaprenyldiphospho-N-acetyl-(N-acetylglucosaminyl)muramoyl-L-alanyl-D-isoglutaminyl-L-lysyl-D-alanyl-D-alanine(2−)]: CHEBI:62233; formula C94H155N9O25P2, charge -2; SMILES CC(=O)N[C@H]1[C@H](O[C@H]2[C@H](O[C@H](C)C(=O)N[C@@H](C)C(=O)N[C@H](CCC(=O)N[C@@H](CCCC[NH3+])C(=O)N[C@H](C)C(=O)N[C@H](C)C(=O)[O-])C(N)=O)[C@@H](NC(C)=O)[C@@H](OP(=O)([O-])OP(=O)([O-])OC/C=C(/C)CC/C=C(/C)CC/C=C(/C)CC/C=C(/C)CC/C=C(/C)CC/C=C(/C)CC/C=C(/C)CC/C=C(/C)CC/C=C(\C)CC/C=C(\C)CCC=C(C)C)O[C@@H]2CO)O[C@H](CO)[C@@H](O)[C@@H]1O
- phosphate [hydrogenphosphate]: CHEBI:43474; formula HO4P, charge -2; SMILES O=P([O-])([O-])O
- H(+) [hydron]: CHEBI:15378; formula H, charge 1; SMILES [H+]
Reaction SMILES (left to right): CC(=O)N[C@H]1[C@H](O[C@H]2[C@H](O[C@H](C)C(=O)N[C@@H](C)C(=O)N[C@H](CCC(=O)N[C@@H](CCCC[NH3+])C(=O)N[C@H](C)C(=O)N[C@H](C)C(=O)[O-])C(=O)OP(=O)([O-])[O-])[C@@H](NC(C)=O)[C@@H](OP(=O)([O-])OP(=O)([O-])OC/C=C(/C)CC/C=C(/C)CC/C=C(/C)CC/C=C(/C)CC/C=C(/C)CC/C=C(/C)CC/C=C(/C)CC/C=C(/C)CC/C=C(\C)CC/C=C(\C)CCC=C(C)C)O[C@@H]2CO)O[C@H](CO)[C@@H](O)[C@@H]1O.[H][N+]([H])([H])[H]>>CC(=O)N[C@H]1[C@H](O[C@H]2[C@H](O[C@H](C)C(=O)N[C@@H](C)C(=O)N[C@H](CCC(=O)N[C@@H](CCCC[NH3+])C(=O)N[C@H](C)C(=O)N[C@H](C)C(=O)[O-])C(N)=O)[C@@H](NC(C)=O)[C@@H](OP(=O)([O-])OP(=O)([O-])OC/C=C(/C)CC/C=C(/C)CC/C=C(/C)CC/C=C(/C)CC/C=C(/C)CC/C=C(/C)CC/C=C(/C)CC/C=C(/C)CC/C=C(\C)CC/C=C(\C)CCC=C(C)C)O[C@@H]2CO)O[C@H](CO)[C@@H](O)[C@@H]1O.O=P([O-])([O-])O.[H+]
Status: approved, chemically balanced.

Enzymes curated in Swiss-Prot (3 proteins, 3 organisms):
- Staphylococcus aureus (strain N315): murT, Lipid II isoglutaminyl synthase (glutamine-hydrolyzing) subunit MurT (A0A0H3JUU7; experimental; PMID:22291598)
- Streptococcus pneumoniae (strain ATCC BAA-255 / R6): murT, Lipid II isoglutaminyl synthase (glutamine-hydrolyzing) subunit MurT (Q8DNZ9; experimental; PMID:30093673)
- Staphylococcus aureus (strain COL): murT, Lipid II isoglutaminyl synthase (glutamine-hydrolyzing) subunit MurT (A0A0H2WZQ7; by similarity)

Literature: PMID:22291598, PMID:30154570, PMID:30093673

These participants make up RHEA:57932: beta-D-GlcNAc-(1->4)-Mur2Ac(oyl-L-Ala-gamma-D-O-P-Glu-L-Lys-D-Ala-D-Ala)-di-trans,octa-cis-undecaprenyl diphosphate + NH4(+) = beta-D-GlcNAc-(1->4)-Mur2Ac(oyl-L-Ala-D-isoglutaminyl-L-Lys-D-Ala-D-Ala)-di-trans,octa-cis-undecaprenyl diphosphate + phosphate + H(+)
Comment: RHEA:57932 part of RHEA:57928
